A biochemical reaction

Equation
Acetyl-CoA + Monoterpenol <=> CoA + Monoterpenol acetate ester

Compounds
* CoA (C00010, C21H36N7O16P3S)
* Acetyl-CoA (C00024, C23H38N7O17P3S)
* Monoterpenol (C00863, HOR)
* Monoterpenol acetate ester (C03707, C2H3O2R)

Substrate-product pairs
* CoA / Acetyl-CoA (RC00004)
* Monoterpenol / Monoterpenol acetate ester (RC00339)

Name of this reaction: acetyl-CoA:monoterpenol O-acetyltransferase
KEGG reaction R03017

Enzymes
* monoterpenol O-acetyltransferase (EC 2.3.1.69)

Comment
* general reaction (see R08530, R08531 and R08532)
